Candidate Homo sapiens genes, from OCR of the figure and alias matching: PTEN, PDPK1, TSC1, TSC2, RHEB

Caption: SHIP1 and SHIP2 in the PI3K/AKT signaling pathway (created with BioRender.com)
Paper: The Functional Roles of the Src Homology 2 Domain-Containing Inositol 5-Phosphatases SHIP1 and SHIP2 in the Pathogenesis of Human Diseases. Spike Murphy Müller, et al. Int J Mol Sci. 2024 May;25(10). PMC11121230, F2
Pathway figure: SHIP1 and SHIP2 in the PI3K/AKT signaling pathway (created with BioRender
